N-acetylmuramate degradation in Geobacillus sp. (strain WCH70)

Class: Amino-sugar metabolism

Member: N-acetylmuramic acid 6-phosphate etherase, gene murQ (GWCH70_1469), UniProt C5DAG6, EC 4.2.1.126
  N-acetyl-D-muramate 6-phosphate + H2O = N-acetyl-D-glucosamine 6-phosphate + (R)-lactate [RHEA:26410]
  Function: Specifically catalyzes the cleavage of the D-lactyl ether substituent of MurNAc 6-phosphate, producing GlcNAc 6-phosphate and D-lactate.
  Evidence for the pathway: by sequence model
